EC 1.4.3.21: primary-amine oxidase (BRENDA) (part 5 of 5)

Shen, S.H.; Wertz, D.L.; Klinman, J.P. Implication for functions of the ectopic adipocyte copper amine oxidase (AOC3) from purified enzyme and cell-based kinetic studies (2012), PLoS ONE, 7, e29270.
Organisms: Homo sapiens
Protein: AOC3 (Q16853)
Substrates and products: aminoacetone + H2O + O2 -> methylglyoxal + NH3 + H2O2; amylamine + H2O + O2 -> pentanal + NH3 + H2O2; benzylamine + H2O + O2 -> benzaldehyde + NH3 + H2O2 (best substrate); butylamine + H2O + O2 -> butanal + NH3 + H2O2; cyclohexanemethylamine + H2O + O2 -> cyclohexanecarbaldehyde + NH3 + H2O2; cysteamine + H2O + O2 -> sulfanylacetaldehyde + NH3 + H2O2; dopamine + H2O + O2 -> ?; ethylamine + H2O + O2 -> acetaldehyde + NH3 + H2O2; isoamylamine + H2O + O2 -> isoamylaldehyde + NH3 + H2O2; isobutylamine + H2O + O2 -> isobutyraldehyde + NH3 + H2O2; methylamine + H2O + O2 -> formaldehyde + NH3 + H2O2; phenethylamine + H2O + O2 -> phenylacetaldehyde + NH3 + H2O2; propylamine + H2O + O2 -> propanal + NH3 + H2O2
Cofactors: 2,4,5-trihydroxyphenylalanine quinone
Metals and ions: Cu2+ (required for activity, the zinc content is 0.4 mol per mole of AOC3 monomer); Zn2+ (the zinc content is 0.16 mol per mole of AOC3 monomer)
Inhibitors (-): Semicarbazide
KM: 0.031 mM for cysteamine (at pH 7.4, 37°C); 0.066 mM for aminoacetone (at pH 7.4, 37°C); 0.0845 mM for benzylamine (at pH 7.4, 37°C); 0.099 mM for dopamine (at pH 7.4, 37°C); 0.652 mM for methylamine (at pH 7.4, 37°C); 2.05 mM for phenethylamine (at pH 7.4, 37°C); 2.65 mM for Propylamine (at pH 7.4, 37°C); 2.83 mM for Butylamine (at pH 7.4, 37°C); 3.42 mM for Isobutylamine (at pH 7.4, 37°C); 4.56 mM for Isoamylamine (at pH 7.4, 37°C); 5.71 mM for amylamine (at pH 7.4, 37°C); 12.8 mM for ethylamine (at pH 7.4, 37°C); 16.5 mM for cyclohexanemethylamine (at pH 7.4, 37°C)
kcat: 0.54 s-1 for dopamine (at pH 7.4, 37°C); 1.11 s-1 for cysteamine (at pH 7.4, 37°C); 1.12 s-1 for phenethylamine (at pH 7.4, 37°C); 1.46 s-1 for aminoacetone (at pH 7.4, 37°C); 3.42 s-1 for benzylamine (at pH 7.4, 37°C); 4.33 s-1 for amylamine (at pH 7.4, 37°C); 5.36 s-1 for cyclohexanemethylamine (at pH 7.4, 37°C); 5.6 s-1 for methylamine (at pH 7.4, 37°C); 5.8 s-1 for Propylamine (at pH 7.4, 37°C); 6.12 s-1 for ethylamine (at pH 7.4, 37°C); 6.31 s-1 for Butylamine (at pH 7.4, 37°C); 6.89 s-1 for Isoamylamine (at pH 7.4, 37°C); 7.4 s-1 for Isobutylamine (at pH 7.4, 37°C)
kcat/KM: 0.325 mM-1 s-1 for cyclohexanemethylamine (at pH 7.4, 37°C); 0.478 mM-1 s-1 for ethylamine (at pH 7.4, 37°C); 0.545 mM-1 s-1 for phenethylamine (at pH 7.4, 37°C); 0.757 mM-1 s-1 for amylamine (at pH 7.4, 37°C); 1.51 mM-1 s-1 for Isoamylamine (at pH 7.4, 37°C); 2.16 mM-1 s-1 for Isobutylamine (at pH 7.4, 37°C); 2.19 mM-1 s-1 for Propylamine (at pH 7.4, 37°C); 2.23 mM-1 s-1 for Butylamine (at pH 7.4, 37°C); 5.44 mM-1 s-1 for dopamine (at pH 7.4, 37°C); 8.58 mM-1 s-1 for methylamine (at pH 7.4, 37°C); 22.3 mM-1 s-1 for aminoacetone (at pH 7.4, 37°C); 35.5 mM-1 s-1 for cysteamine (at pH 7.4, 37°C); 40.5 mM-1 s-1 for benzylamine (at pH 7.4, 37°C)
Expression: up-regulated (cells are induced to express the enzyme with 0.6 mM CuSO4)
Source tissue: adipocyte
Cloning: expressed in Drosophila melanogaster Schneider-2 cells and in 3T3-L1 mouse adipocytes
Purification: ammonium sulfate precipitation, Sepharose column chromatography, and Sephacryl S-200 gel filtration
Names used: AOC3; Copper amine oxidase; VAP-1; vascular adhesion protein-1

Pintus, F.; Spano, D.; Floris, G.; Medda, R. Euphorbia characias latex amine oxidase and peroxidase: interacting enzymes? (2013), Protein J., 32, 435-441.
Organisms: Euphorbia characias
Protein: Q9SW90
Substrates and products: the enzyme oxidizes arginine to ammonia, urea, hydrogen peroxide and glutamate-5-semialdehyde which spontaneously cyclizes yielding DELTA1-pyrroline-5-carboxylic acid; ornithine + H2O + O2 -> ? (ornithine can be transformed in glutamate-5-semialdehyde spontaneously cyclizes yielding DELTA1-pyrroline-5-carboxylic acid); putrescine + H2O + O2 -> ? (putrescine can be oxidatively deaminated by the enzyme to corresponding aldehyde that spontaneously cyclizes yielding DELTA1-pyrroline); spermidine + H2O + O2 -> ? + NH3 + H2O2 (good substrate. The oxidation of spermidine yields to the liberation of ammonia, hydrogen peroxide and the corresponding aldehyde that spontaneously cyclizes yielding first 1-(3-aminopropyl)pyrroliniun and, thereafter, 1,5-diazobicyclononane); spermine + H2O + O2 -> ? + NH3 + H2O2 (good substrate); tyramine + H2O + O2 -> 4-hydroxyphenylacetaldehyde + NH3 + H2O2 (during this reaction, an irreversible inactivation of the enzyme occurs)
Cofactors: 2,4,5-trihydroxyphenylalanine quinone
Metals and ions: Cu2+ (the enzyme contains one non-blue copper type 2 ion as an inorganic cofactor)
Inhibitors (-): nitric oxide (irreversible inhibitor); tyramine (irreversible inhibitor)
Source tissue: latex
Subunits: homodimer (2 * 74000, calculated from amino acid sequence)
Molecular weight: 74000 Da (2 * 74000, calculated from amino acid sequence)
Names used: copper/quinone containing amine oxidase; ELAO

Lee, J.I.; Kim, Y.W. Characterization of amine oxidases from Arthrobacter aurescens and application for determination of biogenic amines (2013), World J. Microbiol. Biotechnol., 29, 673-682.
Organisms: Paenarthrobacter aurescens, Paenarthrobacter aurescens TC1
Protein: AAur_0579 (A1R2C3), AAur_pTC20082 (A1RDD3) (AAur_0579 (A1R2C3): isoform AMAO2; AAur_pTC20082 (A1RDD3): isoform AMAO3) [Paenarthrobacter aurescens, Paenarthrobacter aurescens TC1]
Substrates and products: 2-phenylethylamine + H2O + O2 -> ? [Paenarthrobacter aurescens]; 2-phenylethylamine + H2O + O2 -> phenylacetaldehyde + NH3 + H2O2 (best substrate) [Paenarthrobacter aurescens]; cadaverine + H2O + O2 -> ? [Paenarthrobacter aurescens, Paenarthrobacter aurescens TC1]; histamine + H2O + O2 -> ? [Paenarthrobacter aurescens, Paenarthrobacter aurescens TC1]; putrescine + H2O + O2 -> ? [Paenarthrobacter aurescens, Paenarthrobacter aurescens TC1]; spermidine + H2O + O2 -> ? [Paenarthrobacter aurescens, Paenarthrobacter aurescens TC1]; tyramine + H2O + O2 -> (4-hydroxyphenyl)acetaldehyde + NH3 + H2O2 [Paenarthrobacter aurescens, Paenarthrobacter aurescens TC1]
Cofactors: 2,4,5-trihydroxyphenylalanine quinone [Paenarthrobacter aurescens]
Metals and ions: Cu2+ (required for activity, after overnight incubation with 0.1 mM CuSO4, isoform AMAO3 shows slightly enhanced activity (114% of untreated enzyme activity)) [Paenarthrobacter aurescens]; Cu2+ (required for activity, after overnight incubation with 0.1 mM CuSO4, there is no change in the activity of isoform AMAO2) [Paenarthrobacter aurescens]
Inhibitors (-): 2-Phenylethylamine (substrate inhibition) [Paenarthrobacter aurescens]; histamine (substrate inhibition; substrate inhibition) [Paenarthrobacter aurescens]; the enzyme activity is not significantly affected in the presence of 5 mM EDTA; the enzyme activity is not significantly affected in the presence of 5 mM EDTA [Paenarthrobacter aurescens]; tyramine (substrate inhibition; substrate inhibition) [Paenarthrobacter aurescens]
Ki: 0.84 mM for 2-Phenylethylamine (isoform AMAO2, in 100 mM potassium phosphate buffer (pH 7.0), at 37°C) [Paenarthrobacter aurescens]; 1.08 mM for tyramine (isoform AMAO2, in 100 mM potassium phosphate buffer (pH 7.0), at 37°C) [Paenarthrobacter aurescens]; 1.41 mM for 2-Phenylethylamine (isoform AMAO3, in 100 mM potassium phosphate buffer (pH 7.0), at 37°C) [Paenarthrobacter aurescens]; 2.93 mM for tyramine (isoform AMAO3, in 100 mM potassium phosphate buffer (pH 7.0), at 37°C) [Paenarthrobacter aurescens]; 3.51 mM for histamine (isoform AMAO2, in 100 mM potassium phosphate buffer (pH 7.0), at 37°C) [Paenarthrobacter aurescens]
KM: 0.0055 mM for 2-Phenylethylamine (isoform AMAO3, in 100 mM potassium phosphate buffer (pH 7.0), at 37°C) [Paenarthrobacter aurescens]; 0.012 mM for 2-Phenylethylamine (isoform AMAO2, in 100 mM potassium phosphate buffer (pH 7.0), at 37°C) [Paenarthrobacter aurescens]; 0.02 mM for tyramine (isoform AMAO3, in 100 mM potassium phosphate buffer (pH 7.0), at 37°C) [Paenarthrobacter aurescens]; 0.03 mM for tyramine (isoform AMAO2, in 100 mM potassium phosphate buffer (pH 7.0), at 37°C) [Paenarthrobacter aurescens]; 0.41 mM for histamine (isoform AMAO2, in 100 mM potassium phosphate buffer (pH 7.0), at 37°C) [Paenarthrobacter aurescens]; 0.88 mM for histamine (isoform AMAO3, in 100 mM potassium phosphate buffer (pH 7.0), at 37°C) [Paenarthrobacter aurescens]; 7.04 mM for spermidine (isoform AMAO2, in 100 mM potassium phosphate buffer (pH 7.0), at 37°C) [Paenarthrobacter aurescens]; 12.7 mM for cadaverine (isoform AMAO2, in 100 mM potassium phosphate buffer (pH 7.0), at 37°C) [Paenarthrobacter aurescens]
kcat: 0.0429 s-1 for spermidine (isoform AMAO2, in 100 mM potassium phosphate buffer (pH 7.0), at 37°C) [Paenarthrobacter aurescens]; 0.0619 s-1 for cadaverine (isoform AMAO2, in 100 mM potassium phosphate buffer (pH 7.0), at 37°C) [Paenarthrobacter aurescens]; 0.46 s-1 for histamine (isoform AMAO3, in 100 mM potassium phosphate buffer (pH 7.0), at 37°C) [Paenarthrobacter aurescens]; 1.6 s-1 for tyramine (isoform AMAO3, in 100 mM potassium phosphate buffer (pH 7.0), at 37°C) [Paenarthrobacter aurescens]; 1.72 s-1 for 2-Phenylethylamine (isoform AMAO3, in 100 mM potassium phosphate buffer (pH 7.0), at 37°C) [Paenarthrobacter aurescens]; 3.95 s-1 for tyramine (isoform AMAO2, in 100 mM potassium phosphate buffer (pH 7.0), at 37°C) [Paenarthrobacter aurescens]; 5.12 s-1 for 2-Phenylethylamine (isoform AMAO2, in 100 mM potassium phosphate buffer (pH 7.0), at 37°C) [Paenarthrobacter aurescens]; 5.91 s-1 for histamine (isoform AMAO2, in 100 mM potassium phosphate buffer (pH 7.0), at 37°C) [Paenarthrobacter aurescens]
kcat/KM: 0.15 mM-1 s-1 for putrescine (isoform AMAO2, in 100 mM potassium phosphate buffer (pH 7.0), at 37°C) [Paenarthrobacter aurescens]; 0.52 mM-1 s-1 for histamine (isoform AMAO3, in 100 mM potassium phosphate buffer (pH 7.0), at 37°C) [Paenarthrobacter aurescens]; 14.6 mM-1 s-1 for histamine (isoform AMAO2, in 100 mM potassium phosphate buffer (pH 7.0), at 37°C) [Paenarthrobacter aurescens]; 82.3 mM-1 s-1 for tyramine (isoform AMAO3, in 100 mM potassium phosphate buffer (pH 7.0), at 37°C) [Paenarthrobacter aurescens]; 133 mM-1 s-1 for tyramine (isoform AMAO2, in 100 mM potassium phosphate buffer (pH 7.0), at 37°C) [Paenarthrobacter aurescens]; 314 mM-1 s-1 for 2-Phenylethylamine (isoform AMAO3, in 100 mM potassium phosphate buffer (pH 7.0), at 37°C) [Paenarthrobacter aurescens]; 429 mM-1 s-1 for 2-Phenylethylamine (isoform AMAO2, in 100 mM potassium phosphate buffer (pH 7.0), at 37°C) [Paenarthrobacter aurescens]
pH optimum: 6.5 (isoform AMAO2) [Paenarthrobacter aurescens]; 7 (isoform AMAO3) [Paenarthrobacter aurescens]
Temperature optimum: 35 °C (isoform AMAO3) [Paenarthrobacter aurescens]; 55 °C (isoform AMAO2) [Paenarthrobacter aurescens]
Cloning: expressed in Escherichia coli BL21(DE3) cells [Paenarthrobacter aurescens]
Purification: nickel affinity column chromatography [Paenarthrobacter aurescens]
Names used: AMAO2 (isoform) [Paenarthrobacter aurescens]; AMAO3 (isoform) [Paenarthrobacter aurescens]; copper-containing monoamine oxidase [Paenarthrobacter aurescens]

Dainese, E.; Sabatucci, A.; Pintus, F.; Medda, R.; Angelucci, C.B.; Floris, G.; Maccarrone, M. Domain mobility as probed by small-angle X-ray scattering may account for substrate access to the active site of two copper-dependent amine oxidases (2014), Acta Crystallogr. Sect. D, 70, 2101-2110 .
Organisms: Euphorbia characias, Lens culinaris
Protein: Q9SW90 [Euphorbia characias]; P49252 [Lens culinaris]
Substrates and products: putrescine + H2O + O2 -> ? [Euphorbia characias, Lens culinaris]
Cofactors: 2,4,5-trihydroxyphenylalanine quinone [Euphorbia characias, Lens culinaris]
Metals and ions: Cu2+ (dependent on) [Euphorbia characias, Lens culinaris]
Source tissue: latex [Euphorbia characias, Lens culinaris]; seedling [Euphorbia characias, Lens culinaris]
Molecular weight: 200000 Da (gel filtration) [Euphorbia characias, Lens culinaris]
Names used: CAO [Euphorbia characias, Lens culinaris]; copper-dependent amine oxidase [Euphorbia characias, Lens culinaris]; Cu/TPQ amine oxidase [Euphorbia characias, Lens culinaris]; quinoprotein copper-containing amine oxidase [Euphorbia characias, Lens culinaris]

Lucchesini, F.; Pocci, M.; Alfei, S.; Bertini, V.; Buffoni, F. Synthesis of 2,6-disubstituted benzylamine derivatives as reversible selective inhibitors of copper amine oxidases (2014), Bioorg. Med. Chem., 22, 1558-1567 .
Organisms: Sus scrofa
Substrates and products: benzylamine + H2O + O2 -> benzaldehyde + NH3 + H2O2
Inhibitors (-): 2,6-bis(1-methylethoxy)benzylamine; 2,6-bis(2-hydroxyethoxy)benzylamine; 2,6-bis(3-hydroxypropoxy)benzylamine; 2,6-bis(4-hydroxybutoxy)benzylamine; 2,6-bis(ethoxymethyl)benzylamine; 2,6-bis(methoxymethyl)benzylamine; 2,6-dibutoxybenzylamine; 2,6-dibutylbenzylamine; 2,6-diethoxybenzylamine; 2,6-diethylbenzylamine; 2,6-dihydroxybenzylamine; 2,6-dimethoxybenzylamine; 2,6-dipropoxybenzylamine; 2,6-dipropylbenzylamine; 2-ethoxybenzylamine; 2-hydroxybenzylamine; 2-hydroxymethylbenzylamine
Source tissue: serum
Names used: BAO; benzylamine oxidase; CAO; Copper amine oxidase

Tavladoraki, P.; Cona, A.; Angelini, R. Copper-containing amine oxidases and FAD-dependent polyamine oxidases are key players in plant tissue differentiation and organ development (2016), Front. Plant Sci., 7, 824 .
Organisms: Arabidopsis thaliana
Natural substrates and products: putrescine + H2O + O2 -> ?; spermidine + H2O + O2 -> ?; spermine + H2O + O2 -> ?; tryptamine + H2O + O2 -> (1H-indol-3-yl)acetaldehyde + NH3 + H2O2
Metals and ions: Cu2+ (contains copper)
Inhibitors (-): 2-Bromoethylamine
Localisation: apoplast; peroxisome
Names used: copper-containing amine oxidase; CuAO

Huang, A.; Wang, Y.; She, X.; Mu, J.; Zhao, J. Copper amine oxidase-catalysed hydrogen peroxide involves production of nitric oxide in darkness-induced stomatal closure in broad bean (2015), Funct. Plant Biol., 42, 1057-1067 .
Organisms: Vicia faba
Inhibitors (-): 2-Bromoethylamine (irreversible inhibitor); aminoguanidine (irreversible inhibitor)
Function: physiological function (copper amine oxidase-catalysed hydrogen peroxide involves production of nitric oxide in darkness-induced stomatal closure)
Names used: Copper amine oxidase; CuAO

Murakawa, T.; Hamaguchi, A.; Nakanishi, S.; Kataoka, M.; Nakai, T.; Kawano, Y.; Yamaguchi, H.; Hayashi, H.; Tanizawa, K.; Okajima, T. probing the catalytic mechanism of copper amine oxidase from Arthrobacter globiformis with halide ions (2015), J. Biol. Chem., 290, 23094-23109 .
Organisms: Arthrobacter globiformis
Protein: P46881
Substrates and products: 2-phenylethylamine + H2O + O2 -> phenylacetaldehyde + NH3 + H2O2; ethylamine + H2O + O2 -> acetaldehyde + NH3 + H2O2; histamine + H2O + O2 -> 1H-imidazol-4-ylacetaldehyde + NH3 + H2O2
Cofactors: L-topaquinone
Metals and ions: Cu2+ (dependent on)
Inhibitors (-): Br- (uncompetitive inhibitor with respect to the substrate amine and noncompetitive inhibitor with respect to dissolved oxygen); Cl- (uncompetitive inhibitor with respect to the substrate amine and noncompetitive inhibitor with respect to dissolved oxygen); F- (uncompetitive inhibitor with respect to the substrate amine and noncompetitive inhibitor with respect to dissolved oxygen); I- (uncompetitive inhibitor with respect to the substrate amine and noncompetitive inhibitor with respect to dissolved oxygen)
Crystal structure: microdialysis using 1.05 M potassium-sodium tartrate in 25 mM HEPES buffer, pH 6.8 containing 45% (v/v) glycerol
Names used: CAO; Copper amine oxidase

Sugawara, A.; Matsui, D.; Yamada, M.; Asano, Y.; Isobe, K. Characterization of two amine oxidases from Aspergillus carbonarius AIU 205 (2015), J. Biosci. Bioeng., 119, 629-635 .
Organisms: Aspergillus carbonarius, Aspergillus carbonarius AIU 205
Substrates and products: 1,4-diaminobutane + H2O + O2 -> ? (enzyme II shows 23% activity and enzyme III 12% activity compared to 4-aminobutanamide) [Aspergillus carbonarius]; 1,5-diaminopentane + H2O + O2 -> ? (enzyme II shows 5% activity and enzyme III 31% activity compared to 4-aminobutanamide) [Aspergillus carbonarius]; 2-phenylethylamine + H2O + O2 -> phenylacetaldehyde + NH3 + H2O2 (enzyme II shows 134% activity and enzyme III 591% activity compared to 4-aminobutanamide) [Aspergillus carbonarius]; 3-aminopentanamide + H2O + O2 -> 3-oxopentanamide + NH3 + H2O2 (enzyme II shows 214% activity and enzyme III 11% activity compared to 4-aminobutanamide) [Aspergillus carbonarius]; 4-amino-1-butanol + H2O + O2 -> 4-hydroxybutanal + NH3 + H2O2 (enzyme II shows 525% activity and enzyme III 267% activity compared to 4-aminobutanamide) [Aspergillus carbonarius]; 4-aminobutanamide + H2O + O2 -> 4-oxobutanamide + NH3 + H2O2 (100% activity) [Aspergillus carbonarius]; 4-aminobutyric acid + H2O + O2 -> 4-oxobutanoate + NH3 + H2O2 (enzyme II shows no activity and enzyme III 10% activity compared to 4-aminobutanamide) [Aspergillus carbonarius]; 4-phenylbutylamine + H2O + O2 -> 4-phenylbutanal + NH3 + H2O2 (enzyme II shows 122% activity and enzyme III 493% activity compared to 4-aminobutanamide) [Aspergillus carbonarius, Aspergillus carbonarius AIU 205]; 5-amino-1-pentanol + H2O + O2 -> 5-hydroxypentanal + NH3 + H2O2 (enzyme II shows 86% activity and enzyme III 388% activity compared to 4-aminobutanamide) [Aspergillus carbonarius]; 5-aminopentanoic acid + H2O + O2 -> 5-oxopentanoate + NH3 + H2O2 (enzyme II shows 3% activity and enzyme III 7% activity compared to 4-aminobutanamide) [Aspergillus carbonarius]; 5-hydroxytryptamine + H2O + O2 -> ? (enzyme II shows no activity and enzyme III 6% activity compared to 4-aminobutanamide) [Aspergillus carbonarius, Aspergillus carbonarius AIU 205]; benzylamine + H2O + O2 -> benzaldehyde + NH3 + H2O2 (enzyme II shows 4% activity and enzyme III 157% activity compared to 4-aminobutanamide) [Aspergillus carbonarius, Aspergillus carbonarius AIU 205]; ethylamine + H2O + O2 -> acetaldehyde + NH3 + H2O2 (enzyme II shows 1124% activity and enzyme III 119% activity compared to 4-aminobutanamide) [Aspergillus carbonarius]; histamine + H2O + O2 -> 1H-imidazol-4-ylacetaldehyde + NH3 + H2O2 (enzyme II shows 6% activity and enzyme III 322% activity compared to 4-aminobutanamide) [Aspergillus carbonarius, Aspergillus carbonarius AIU 205]; no activity with dopamine, 2-aminoacetic acid, 3-aminopropanoic aid, L-Arg, L-Orn, L-Lys, L-Phe, and D-Lys [Aspergillus carbonarius, Aspergillus carbonarius AIU 205]; n-butylamine + H2O + O2 -> butanal + NH3 + H2O2 (enzyme II shows 368% activity and enzyme III 454% activity compared to 4-aminobutanamide) [Aspergillus carbonarius]; n-hexylamine + H2O + O2 -> hexanal + NH3 + H2O2 (enzyme II shows 244% activity and enzyme III 589% activity compared to 4-aminobutanamide) [Aspergillus carbonarius]; n-pentylamine + H2O + O2 -> pentanal + NH3 + H2O2 (enzyme II shows 314% activity and enzyme III 596% activity compared to 4-aminobutanamide) [Aspergillus carbonarius]; n-propylamine + H2O + O2 -> propanal + NH3 + H2O2 (enzyme II shows 515% activity and enzyme III 201% activity compared to 4-aminobutanamide) [Aspergillus carbonarius]; Nalpha-benzyloxycarbony-L-lysine + H2O + O2 -> ? (enzyme II shows 3% activity and enzyme III 12% activity compared to 4-aminobutanamide) [Aspergillus carbonarius]; Nalpha-Z-D-lysine + H2O + O2 -> ? (enzyme II shows no activity and enzyme III 10% activity compared to 4-aminobutanamide) [Aspergillus carbonarius]; tryptamine + H2O + O2 -> (1H-indol-3-yl)acetaldehyde + NH3 + H2O2 (enzyme II shows 4% activity and enzyme III 175% activity compared to 4-aminobutanamide) [Aspergillus carbonarius]
Inhibitors (-): 8-hydroxyquinoline (strong inhibition at 1 mM) [Aspergillus carbonarius]; CuCl2 (strong inhibition at 1 mM) [Aspergillus carbonarius]; hydrazine (complete inhibition at 1 mM) [Aspergillus carbonarius]; hydroxylamine (complete inhibition at 1 mM) [Aspergillus carbonarius]; Iproniazid (nearly complete inhibition at 1 mM) [Aspergillus carbonarius]; isoniazid (nearly complete inhibition at 1 mM) [Aspergillus carbonarius]; not inhibited by MgCl2, MnCl2, CoCl2, ZnCl2, FeCl3, sodium azide, N-ethylmaleimide, and iodoacetate [Aspergillus carbonarius]; phenylhydrazine (complete inhibition at 1 mM) [Aspergillus carbonarius]; Semicarbazide (nearly complete inhibition at 1 mM) [Aspergillus carbonarius]
Source tissue: mycelium [Aspergillus carbonarius]
Subunits: homodimer (2 * 67100, native enzyme II, SDS-PAGE) [Aspergillus carbonarius]; monomer (1 * 65000, native enzyme III, SDS-PAGE) [Aspergillus carbonarius]
Molecular weight: 69100 Da (enzyme III, gel filtration) [Aspergillus carbonarius]; 130000 Da (enzyme II, gel filtration) [Aspergillus carbonarius]
pH optimum: 7.5 (enzyme III) [Aspergillus carbonarius]; 8.5 (enzyme II) [Aspergillus carbonarius]
Temperature optimum: 40 °C (enzyme III, isoelectric focusing) [Aspergillus carbonarius]; 45 °C (enzyme II, isoelectric focusing) [Aspergillus carbonarius]
pI: 5 (enzyme III, isoelectric focusing) [Aspergillus carbonarius]; 5.3 (enzyme II, isoelectric focusing) [Aspergillus carbonarius]
pH stability: 5-8.5 (when enzymes II and III are incubated at 40°C for 30 min in a pH range from 5.0 to 8.5 without a substrate, enzymes II and III remain at more than 80% of their original activity levels between pH 7.0 and 8.5 as well as between pH 6.5 and 8.5) [Aspergillus carbonarius]
Thermal stability: 20-50 °C (when enzymes II and III are incubated at pH 7.0 for 30 min at 20-60°C without a substrate, more than 85% of the original activity remains below 40°C in both enzymes. At 50°C, enzyme II remains 60% of enzyme activity, while enzyme III loses 90% of its original activity) [Aspergillus carbonarius]
Purification: DEAE-Toyopearl column chromatography, and phenyl-Toyopearl column chromatography [Aspergillus carbonarius]
Names used: copper-containing amine oxidase [Aspergillus carbonarius]

Gross, F.; Rudolf, E.E.; Thiele, B.; Durner, J.; Astier, J. Copper amine oxidase 8 regulates arginine-dependent nitric oxide production in Arabidopsis thaliana (2017), J. Exp. Bot., 68, 2149-2162 .
Organisms: Arabidopsis thaliana
Protein: CuAOalpha2 (F4IAX0)
Substrates and products: agmatine + H2O + O2 -> ?; putrescine + H2O + O2 -> ? (best substrate); spermidine + H2O + O2 -> ?; spermine + H2O + O2 -> ?
Inhibitors (-): aminoguanidine (irreversible inhibition)
Function: malfunction (total arginase activity is strongly increased in copper amine oxidase 8 knockout mutants after 2,6-dichloroisonicotinic acid and salt stress); physiological function (the enzyme participates in nitric oxide production by influencing arginine availability through the modulation of arginase activity and impacts primary root length)
Source tissue: seedling
Subunits: x * 95000, SDS-PAGE
Cloning: expressed in Nicotiana benthamiana
Purification: Ni-NTA column chromatography
Names used: copper amine oxidase 8; CuAO8

Zhang, Y.; Li, G.; Zhong, R.; Ma, Y.; Gong, P.; Zhang, F. Characterization of the copper-containing amine oxidase from Trifolium pratense seedlings (2016), Nucl. Sci. Tech., 27, 69 .
Organisms: Trifolium pratense
Substrates and products: 1,8-diaminooctane + H2O + O2 -> ?; benzylamine + H2O + O2 -> benzaldehyde + NH3 + H2O2; cadaverine + H2O + O2 -> ?; no activity with propylamine and hexylamine; phenylethylamine + H2O + O2 -> phenylacetaldehyde + NH3 + H2O2; putrescine + H2O + O2 -> ? (best substrate); spermidine + H2O + O2 -> ?; spermine + H2O + O2 -> ?; tyramine + H2O + O2 -> (4-hydroxyphenyl)acetaldehyde + NH3 + H2O2
KM: 0.038 mM for putrescine (at pH 7.0 and 37°C); 0.089 mM for cadaverine (at pH 7.0 and 37°C); 0.196 mM for 1,8-diaminooctane (at pH 7.0 and 37°C); 0.348 mM for spermidine (at pH 7.0 and 37°C); 0.698 mM for spermine (at pH 7.0 and 37°C); 1.92 mM for tyramine (at pH 7.0 and 37°C); 2.38 mM for benzylamine (at pH 7.0 and 37°C); 3.7-5 mM for Phenylethylamine (at pH 7.0 and 37°C)
Source tissue: seedling
Purification: DEAE cellulose column chromatography, DEAE-Sephadex gel filtration, and hydroxylapatite column chromatography
Names used: copper-containing amine oxidase; CuAO

Zarei, A.; Trobacher, C.P.; Cooke, A.R.; Meyers, A.J.; Hall, J.C.; Shelp, B.J. Apple fruit copper amine oxidase isoforms peroxisomal MdAO1 prefers diamines as substrates, whereas extracellular MdAO2 exclusively utilizes monoamines (2015), Plant Cell Physiol., 56, 137-147 .
Organisms: Malus domestica
Protein: cultivar Empire
Substrates and products: 1,3-diaminopropane + H2O + O2 -> 3-aminopropanal + NH3 + H2O2; 2-phenylethylamine + H2O + O2 -> 2-phenylacetaldehyde + NH3 + H2O2; ethanolamine + H2O + O2 -> glycolaldehyde + NH3 + H2O2; ethylamine + H2O + O2 -> acetaldehyde + NH3 + H2O2; isopentylamine + H2O + O2 -> isopentylaldehyde + NH3 + H2O2; ethylenediamine and methylamine are no substrates for isoform AO2; putrescine + H2O + O2 -> 4-aminobutanal + NH3 + H2O2 (best substrate); tyramine + H2O + O2 -> (4-hydroxyphenyl)acetaldehyde + NH3 + H2O2
Localisation: extracellular
Source tissue: fruit
Post-translational modification: glycoprotein
Subunits: x * 83500, His-tagged enzyme, SDS-PAGE
pH optimum: 7.3
Cloning: expressed in Escherichia coli BL21(DE3) cells
Names used: AO2 (isoform); Copper amine oxidase; copper-containing AO; CuAO

Cona, A.; Tisi, A.; Ghuge, S.A.; Franchi, S.; De Lorenzo, G.; Angelini, R. Wound healing response and xylem differentiation in tobacco plants over-expressing a fungal endopolygalacturonase is mediated by copper amine oxidase activity (2014), Plant Physiol. Biochem., 82, 54-65 .
Organisms: Nicotiana tabacum
Protein: cultivar Petit Havana-SR1
Substrates and products: putrescine + H2O + O2 -> 4-aminobutyraldehyde + NH3 + H2O2
Inhibitors (-): 2-Bromoethylamine
Function: physiological function (the enzyme is involved in the wound-healing response of endopolygalacturonase plants)
Source tissue: petiole; stem; xylem
Names used: Copper amine oxidase; CuAO; primary-amine:oxygen oxidoreductase

Elovaara, H.; Huusko, T.; Maksimow, M.; Elima, K.; Yegutkin, G.G.; Skurnik, M.; Dobrindt, U.; Siitonen, A.; McPherson, M.J.; Salmi, M.; Jalkanen, S. Primary amine oxidase of Escherichia coli is a metabolic enzyme that can use a human leukocyte molecule as a substrate (2015), PLoS ONE, 10, e0142367 .
Organisms: Escherichia coli
Substrates and products: isoamylamine + H2O + O2 -> isoamylaldehyde + NH3 + H2O2; the enzyme can use human granulocytes as a substrate; phenylethylamine + H2O + O2 -> phenylacetaldehyde + NH3 + H2O2; propylamine + H2O + O2 -> propanal + NH3 + H2O2; tryptamine + H2O + O2 -> (1H-indol-3-yl)acetaldehyde + NH3 + H2O2; tyramine + H2O + O2 -> 4-hydroxyphenylacetaldehyde + NH3 + H2O2
Inhibitors (-): amikacin (about 60% residual activity at 1 mM); BTT-2052; kanamycin (about 70% residual activity at 1 mM); not inhibited by gentamycin; Semicarbazide; sisomycin (about 45% residual activity at 1 mM); tobramycin (about 40% residual activity at 1 mM)
IC50: 0.00024 mM for BTT-2052 (at pH 7.4 and 30°C); 0.0007 mM for Semicarbazide (at pH 7.4 and 30°C); 0.8 mM for tobramycin (at pH 7.4 and 30°C); 1 mM for amikacin (at pH 7.4 and 30°C); 3.8 mM for kanamycin (at pH 7.4 and 30°C)
Names used: CAO; copper-containing amine oxidase; PrAO; tynA; tyramine oxidase, copper-requiring

Song, X.; She, X.; Yue, M.; Liu, Y.; Wang, Y.; Zhu, X.; Huang, A. Involvement of copper amine oxidase (CuAO)-dependent hydrogen peroxide synthesis in ethylene-induced stomatal closure in Vicia faba (2014), Russ. J. Plant Physiol., 61, 390-396 .
Organisms: Vicia faba
Activators (+): 1-aminocyclopropane-1-carboxylic acid
Inhibitors (-): 2-Bromoethylamine (irreversible inhibitor); aminoguanidine (irreversible inhibitor)
Function: physiological function (enzyme-mediated H2O2 production is involved in ethylene-induced stomatal closure)
Localisation: extracellular
Source tissue: leaf
Names used: Copper amine oxidase; CuAO

Murakawa, T.; Baba, S.; Kawano, Y.; Hayashi, H.; Yano, T.; Kumasaka, T.; Yamamoto, M.; Tanizawa, K.; Okajima, T. In crystallo thermodynamic analysis of conformational change of the topaquinone cofactor in bacterial copper amine oxidase (2019), Proc. Natl. Acad. Sci. USA, 116, 135-140 .
Organisms: Arthrobacter globiformis
Protein: P46881
Cofactors: L-topaquinone (each subunit of the homodimer contains a protein-derived quinone cofactor, topaquinone. The reduced cofactor formed in the initial reductive half-reaction has two distinct conformations: a semiquinone radical form (TPQsq), in which the 4-hydroxyl group of the cofactor is ligated axially to the copper center, and an aminoresorcinol form (TPQamr), in which the cofactor has no direct contact with the copper. In crystallo thermodynamic analysis of the conformational change of the topaquinone cofactor in the copper amine oxidase)
Metals and ions: Cu2+ (each subunit of the homodimer contains a Cu2+ ion)
Subunits: homodimer
Names used: AGAO

Amani, M.; Barzegar, A.; Mazani, M. Osmolytic effect of sucrose on thermal denaturation of pea seedling copper amine oxidase (2017), Protein J., 36, 147-153 .
Organisms: Pisum sativum
Protein: Q43077
Substrates and products: putrescine + H2O + O2 -> 4-aminobutanal + NH3 + H2O2
Source tissue: seedling
Thermal stability: 63 °C (when incubated at 63 °C the enzyme loses more than 90% of its activity in the first hour while in presence of 1 M sucrose, its inactivation appears after 10 min incubation at 70°C); 70 °C (when incubated at 63 °C the enzyme loses more than 90% of its activity in the first hour while in presence of 1 M sucrose, its inactivation appears after 10 min incubation at 70°C)
Stability: sucrose stabilizes the enzyme in terms of activity, secondary and tertiary structure. On the other hand sucrose reduces unfolding rate constant at given temperature. These effects can be the result of strengthening the water cage around the protein which limits oscillation frequency of the protein during unfolding process
Names used: PSAO